Pathway figure: Immune response associated with ischemia and reperfusion injury during organ transplantation
Paper: Immune response associated with ischemia and reperfusion injury during organ transplantation. Qiao Tang, et al. Inflamm Res. 2022;71(12):1463-1476. PMC9653341, F3
Candidate Homo sapiens genes, from OCR of the figure and alias matching: NOTCH1, CCL22, CCL17
Candidate Mus musculus genes, from OCR of the figure and alias matching: Notch1, Ccl22, Ccl17

Caption: Polarization of macrophages and its molecular mechanism. The migratory macrophages and resident macrophages are activated and differentiated into macrophages with different functions in IRI region under the influence of different molecules. Interferon (IFN)-γ or lipopolysaccharide (LPS) can polarize macrophages into M1 which produces inflammatory factors such as tumor necrosis factor (TNF)-α, interleukin (IL)-1, IL-6 and reactive oxygen species (ROS) through c-Jun N-terminal kinase (JNK), Notch, Janus kinase signal transducers and activators of transcription (JAK/STAT), and NF-κB signaling pathways. IL-4 or IL-13 activates M2 mainly through phosphoinositide 3-kinase (PI3K)/protein kinase B (AKT) pathway, and M2 generates immune molecules such as IL-10, chemoattractant cytokine ligand (CCL)22 and CCL17 to repair the damage
